MNXR160335: Delta 4 desaturase (16:0/22:6(4Z,7Z,10Z,13Z,16Z,19Z))(PC sn-2)

Reaction: Phosphatidylcholine(16:0/22:5(7Z,10Z,13Z,16Z,19Z)) + 2 NADH + 2 Ferricytochrome b5 + O2 = Phosphatidylcholine(16:0/22:6(4Z,7Z,10Z,13Z,16Z,19Z)) + 2 Ferrocytochrome b5 + 2 NAD(+) + 2 H2O
Not balanced or not checked.
Compounds:
- Phosphatidylcholine(16:0/22:5(7Z,10Z,13Z,16Z,19Z)) (MNXM1093730; biggM:pc160225n3)
- NADH (MNXM10; chebi:57945), C21H27N7O14P2, charge -2, SMILES NC(=O)C1=CN([C@@H]2O[C@H](COP(=O)([O-])OP(=O)([O-])OC[C@H]3O[C@@H](N4C=NC5=C4N=CN=C5N)[C@H](O)[C@@H]3O)[C@@H](O)[C@H]2O)C=CC1
- Ferricytochrome b5 (MNXM726596; biggM:ficytb5)
- O2 (MNXM735438; chebi:15379), O2, charge 0, SMILES O=O
- Phosphatidylcholine(16:0/22:6(4Z,7Z,10Z,13Z,16Z,19Z)) (MNXM1093731; biggM:pc160226n3)
- Ferrocytochrome b5 (MNXM726614; biggM:focytb5)
- NAD(+) (MNXM8; chebi:57540), C21H26N7O14P2, charge -1, SMILES NC(=O)C1=CC=C[N+]([C@@H]2O[C@H](COP(=O)([O-])OP(=O)([O-])OC[C@H]3O[C@@H](N4C=NC5=C4N=CN=C5N)[C@H](O)[C@@H]3O)[C@@H](O)[C@H]2O)=C1
- H2O (WATER; mnx:WATER), H2O, charge 0, SMILES [H]O[H]

The same reaction in each source database:
- BiGG PCD4DS_PALM_DHA_sn2_c (Delta 4 desaturase (16:0/22:6(4Z,7Z,10Z,13Z,16Z,19Z))(PC sn-2)): 2 H2O H2O + 2 Nicotinamide adenine dinucleotide + 2 Ferrocytochrome b5 + Phosphatidylcholine(16:0/22:6(4Z,7Z,10Z,13Z,16Z,19Z)) = 2 Nicotinamide adenine dinucleotide - reduced + O2 O2 + 2 Ferricytochrome b5 + Phosphatidylcholine(16:0/22:5(7Z,10Z,13Z,16Z,19Z))
